STK11IP: pathway-derived functional interactions
Reactome functional interaction network. Organism: Homo sapiens.

STK11IP is functionally linked, without direction, to [same complex, shared input] SMAD4, STK11.